# BIBP3226
Type: synthetic organic

Targets:
- NPFF1 receptor [NPFFR1] (antagonist; pKi 7.0-7.8; human; PMID 11024015, 12242085, 12421602)
- NPFF2 receptor [NPFFR2] (antagonist; pKi 5.9-7.1; human; PMID 11024015, 11325787)
- Y1 receptor [NPY1R] (antagonist, selective; pKi 8.1-9.3; human; PMID 7562541, 7562543)
- Y1 receptor [Npy1r] (antagonist; pKi 7.9-8.5; rat; PMID 9145427, 8886416, 7562541)